Reaction class: C1y-C8x:O1a-*:C1y+C2x-C8x+C8x; C1y-C8x:O1a-*:C1y+C8y-C8x+C8y
KEGG reaction class RC00091 (atom-type changes at the reaction centre, the different atoms and the matched atoms)

Substrate-product pairs
* Anthracene / Anthracene-cis-1,2-dihydrodiol
* 7,8-Dihydro-7,8-dihydroxykynurenate / 4-Hydroxy-2-quinolinecarboxylic acid
* 1-Naphthoic acid / cis-1,2-Dihydroxy-1,2-dihydro-8-carboxynaphthalene
* Benzo[a]pyrene / Benzo[a]pyrene-cis-7,8-dihydrodiol
* 2-Methylnaphthalene / cis-1,2-Dihydroxy-1,2-dihydro-7-methylnaphthalene
* (2-Naphthyl)methanol / cis-1,2-Dihydroxy-1,2-dihydro-7-hydroxymethylnaphthalene
* Benzo[a]pyrene / Benzo[a]pyrene-cis-9,10-dihydrodiol
* Quinolin-2-ol / 2,5,6-Trihydroxy-5,6-dihydroquinoline
* (+)-cis-3,4-Dihydrophenanthrene-3,4-diol / Phenanthrene
* Naphthalene / cis-1,2-Dihydronaphthalene-1,2-diol
* 1-Methylnaphthalene / cis-1,2-Dihydroxy-1,2-dihydro-8-methylnaphthalene

Reactions
* Anthracene + Oxygen + NADH + H+ <=> Anthracene-cis-1,2-dihydrodiol + NAD+ (R07704)
* 4-Hydroxy-2-quinolinecarboxylic acid + Reduced acceptor + Oxygen <=> 7,8-Dihydro-7,8-dihydroxykynurenate + Acceptor (R03441)
* 1-Naphthoic acid + Oxygen + NADH + H+ <=> cis-1,2-Dihydroxy-1,2-dihydro-8-carboxynaphthalene + NAD+ (R06919)
* Benzo[a]pyrene + Oxygen + NADH + H+ <=> Benzo[a]pyrene-cis-7,8-dihydrodiol + NAD+ (R09160)
* 2-Methylnaphthalene + Oxygen + NADH + H+ <=> cis-1,2-Dihydroxy-1,2-dihydro-7-methylnaphthalene + NAD+ (R06937)
* (2-Naphthyl)methanol + Oxygen + NADH + H+ <=> cis-1,2-Dihydroxy-1,2-dihydro-7-hydroxymethylnaphthalene + NAD+ (R06930)
* 4-Hydroxy-2-quinolinecarboxylic acid + Oxygen + NADPH + H+ <=> 7,8-Dihydro-7,8-dihydroxykynurenate + NADP+ (R03440)
* 4-Hydroxy-2-quinolinecarboxylic acid + Oxygen + NADH + H+ <=> 7,8-Dihydro-7,8-dihydroxykynurenate + NAD+ (R03439)
* Benzo[a]pyrene + Oxygen + NADH + H+ <=> Benzo[a]pyrene-cis-9,10-dihydrodiol + NAD+ (R09159)
* Quinolin-2-ol + Oxygen + NADH + H+ <=> 2,5,6-Trihydroxy-5,6-dihydroquinoline + NAD+ (R05157)
* Phenanthrene + NADH + H+ + Oxygen <=> (+)-cis-3,4-Dihydrophenanthrene-3,4-diol + NAD+ (R05843)
* Naphthalene + Oxygen + NADH + H+ <=> cis-1,2-Dihydronaphthalene-1,2-diol + NAD+ (R02968)
* 1-Methylnaphthalene + Oxygen + NADH + H+ <=> cis-1,2-Dihydroxy-1,2-dihydro-8-methylnaphthalene + NAD+ (R06909)

Pathways
* Tryptophan metabolism (rn00380)
* Polycyclic aromatic hydrocarbon degradation (rn00624)
* Naphthalene degradation (rn00626)
* Metabolic pathways (rn01100)
* Microbial metabolism in diverse environments (rn01120)
* Degradation of aromatic compounds (rn01220)

Orthologs
* PAH dioxygenase large subunit [EC:1.13.11.-] (K11943)
* PAH dioxygenase small subunit [EC:1.13.11.-] (K11944)
* naphthalene 1,2-dioxygenase ferredoxin component (K14578)
* naphthalene 1,2-dioxygenase subunit alpha [EC:1.14.12.12 1.14.12.23 1.14.12.24] (K14579)
* naphthalene 1,2-dioxygenase subunit beta [EC:1.14.12.12 1.14.12.23 1.14.12.24] (K14580)
* naphthalene 1,2-dioxygenase ferredoxin reductase component [EC:1.18.1.7] (K14581)
